enterobactin biosynthesis (BRENDA pathway; reactions matched in BKMS-react)

- enterobactin synthase (EC 6.3.2.14) [Escherichia coli K-12 entB, entE, entF]: 6 ATP + 3 2,3-dihydroxybenzoate + 3 L-serine = enterobactin + 6 AMP + 6 diphosphate
   note: multi-step reaction; natural substrates, multi-step reaction
   ids: KEGG R07644; MetaCyc ENTMULTI-RXN; BRENDA BR106
- 2,3-dihydro-2,3-dihydroxybenzoate dehydrogenase (EC 1.3.1.28) [Escherichia coli K-12 entA; Bacillus subtilis subsp. subtilis str. 168 dhbA]: (2S,3S)-2,3-dihydro-2,3-dihydroxybenzoate + NAD+ = 2,3-dihydroxybenzoate + NADH + H+
   note: natural substrates
   ids: KEGG R01505; MetaCyc DHBDEHYD-RXN; BRENDA BR36809
- isochorismate synthase (EC 5.4.4.2) [Escherichia coli K-12 entC, menF; Arabidopsis thaliana ICS1, ICS2; Bacillus subtilis subsp. subtilis str. 168 dhbC, menF]: chorismate = isochorismate
   note: natural substrates
   ids: KEGG R01717; MetaCyc ISOCHORSYN-RXN; SABIO-RK 1829; BRENDA BR44348
- isochorismatase (EC 3.3.2.1) [Escherichia coli K-12 entB; Bacillus subtilis subsp. subtilis str. 168 dhbB]; trans-2,3-dihydro-3-hydroxyanthranilic acid synthase (EC 3.3.2.15): isochorismate + H2O = 2,3-dihydroxy-2,3-dihydrobenzoate + pyruvate
   note: natural substrates
   ids: SABIO-RK 2886; BRENDA BS214547
Gene names in square brackets are Swiss-Prot proteins with that EC number.